An enzyme

Reaction
* prenyl diphosphate + verruculogen = diphosphate + fumitremorgin A

Reactions in KEGG
* Dimethylallyl diphosphate + Verruculogen <=> Diphosphate + Fumitremorgin A (R10341)

Substrates
* prenyl diphosphate; verruculogen

Products
* diphosphate; fumitremorgin A

Pathways
* Staurosporine biosynthesis (map00404)
* Metabolic pathways (map01100)
* Biosynthesis of secondary metabolites (map01110)

Name of this enzyme: verruculogen prenyltransferase
EC 2.5.1.107
Class: Transferases > Transferring alkyl or aryl groups, other than methyl groups > Transferring alkyl or aryl groups, other than methyl groups (only sub-subclass identified to date)
Systematic name: prenyl-diphosphate:verruculogen dimethylallyl-O-transferase
Also called: FtmPT3; dimethylallyl-diphosphate:verruculogen dimethylallyl-O-transferase

Comment
* Found in a number of fungi. Catalyses the last step in the biosynthetic pathway of the indole alkaloid fumitremorgin A. The enzyme from the fungus Neosartorya fischeri is also active with fumitremorgin B and 12alpha,13alpha-dihydroxyfumitremorgin C.

Orthologs
* verruculogen prenyltransferase (FTMPT3, K18279)

History
* EC 2.5.1.107 created 2013

References
* Mundt K et al. Identification of the verruculogen prenyltransferase FtmPT3 by a combination of chemical, bioinformatic and biochemical approaches. Chembiochem 13:2583-92 (2012) PMID:23109474
